AGFG1 (ArfGAP with FG repeats 1)
Signalling relations curated in SPIKE. Organism: Homo sapiens.

Interacts with: APC (Y2H) [PMID 20936779]; VAMP7 (Y2H) [PMID 18775314]; STMN1 (IP) [PMID 16713569]; EPS15 (Y2H) [PMID 9303539, 10613896, 17145710]